Rpa3 (MGI:MGI:1915490)
GO-CAM causal activity model. Organism: Mus musculus.

Annotated activities:
- Rpa3 acts causally upstream of or within regulation of cell population proliferation [mutant phenotype: PMID 21482754]
- Rpa3 acts causally upstream of or within regulation of mitotic cell cycle [mutant phenotype: PMID 21482754]